Type: synthetic organic

Targets:
mitogen-activated protein kinase 10 [MAPK10] (inhibitor, inhibition; pIC50 6.4; human; PMID 25341110)
mitogen-activated protein kinase 8 [MAPK8] (inhibitor, inhibition; pIC50 6.9; human; PMID 25341110)
mitogen-activated protein kinase kinase kinase 12 [MAP3K12] (inhibitor, inhibition, selective; pKi 9.3; human; PMID 26431428)
mitogen-activated protein kinase kinase kinase 13 [MAP3K13] (inhibitor, inhibition, selective; pKi 9.3; human; PMID 25341110)
mitogen-activated protein kinase kinase kinase 9 [MAP3K9] (inhibitor, inhibition; pIC50 7.2; human; PMID 25341110)
ribosomal protein S6 kinase B1 [RPS6KB1] (inhibitor, inhibition; pIC50 5.7; human; PMID 17201405)

Ligand: GNE-3511